30-hydroxy-beta-amyrin (cpd23985) in ModelSEED biochemistry

formula C30H50O2, charge 0, mass 442.0; SMILES CC1(C)C2CC[C@]3(C)C(CC=C4C5C[C@@](C)(CO)CC[C@]5(C)CC[C@]43C)[C@@]2(C)CC[C@@H]1O; InChIKey OYONPFUYHNGECE-CQYSPVIFSA-N

MetaCyc CPD-13668

Formed in:
- O2 + beta-Amyrin + Reduced flavin <=> H2O + H+ + Flavin + 30-hydroxy-beta-amyrin (rxn47561)
Consumed in:
- NADPH + O2 + H+ + 30-hydroxy-beta-amyrin => H2O + NADP + 11alpha,30-dihydroxy-beta-amyrin (rxn23101, EC 1.14.13.-)
- O2 + Reduced flavin + 30-hydroxy-beta-amyrin <=> H2O + H+ + Flavin + 11alpha,30-dihydroxy-beta-amyrin (rxn43717)
- O2 + Reduced flavin + 30-hydroxy-beta-amyrin <=> 2 H2O + H+ + Flavin + 30-oxo-beta-amyrin (rxn47407)